AMP biosynthesis via salvage pathway in Haemophilus influenzae (strain PittGG)

Class: Purine metabolism

Sub-pathway: AMP from ADP
Step 1 of 1: Adenylate kinase, gene adk (CGSHiGG_04555), UniProt A5UGF8, EC 2.7.4.3
  AMP + ATP = 2 ADP [RHEA:12973]
  Location: Cytoplasm
  Function: Catalyzes the reversible transfer of the terminal phosphate group between ATP and AMP. Plays an important role in cellular energy homeostasis and in adenine nucleotide metabolism.
  Evidence for the pathway: by sequence model

Sub-pathway: AMP from adenine
Step 1 of 1: Adenine phosphoribosyltransferase, gene apt (CGSHiGG_01855), UniProt A5UF74, EC 2.4.2.7
  AMP + diphosphate = 5-phospho-alpha-D-ribose 1-diphosphate + adenine [RHEA:16609]
  Location: Cytoplasm
  Function: Catalyzes a salvage reaction resulting in the formation of AMP, that is energically less costly than de novo synthesis.
  Evidence for the pathway: by sequence model
